MNXR171079: reaction in the MetaNetX namespace

Reaction: [protein]-C-terminal glycine (MNXM1091035) + NAD(+) (MNXM8) = [protein]-C-terminal O-(ADP-D-ribosyl)-glycine (MNXM1091036) + nicotinamide (MNXM216)
Not balanced or not checked.
Compounds:
- [protein]-C-terminal glycine (MNXM1091035; rheaG:15093)
- NAD(+) (MNXM8; chebi:57540), C21H26N7O14P2, charge -1, SMILES NC(=O)C1=CC=C[N+]([C@@H]2O[C@H](COP(=O)([O-])OP(=O)([O-])OC[C@H]3O[C@@H](N4C=NC5=C4N=CN=C5N)[C@H](O)[C@@H]3O)[C@@H](O)[C@H]2O)=C1
- [protein]-C-terminal O-(ADP-D-ribosyl)-glycine (MNXM1091036; rheaG:15095)
- nicotinamide (MNXM216; chebi:17154), C6H6N2O, charge 0, SMILES NC(=O)C1=CC=CN=C1

The same reaction in each source database:
- Rhea 58268: [protein]-C-terminal glycine + NAD(+) = [protein]-C-terminal O-(ADP-D-ribosyl)-glycine + nicotinamide
